MNXR198853: 3-Methoxy-4-hydroxyphenylglycolaldehyde:NAD+ oxidoreductase

Reaction: NADH (MNXM10) + vanillylmandelic acid (MNXM1371258) + H(+) (MNXM1) = 3-methoxy-4-hydroxyphenylglycolaldehyde (MNXM730543) + NAD(+) (MNXM8) + H2O (WATER)
Mass and charge balanced.
Compounds:
- NADH (MNXM10; chebi:57945), C21H27N7O14P2, charge -2, SMILES NC(=O)C1=CN([C@@H]2O[C@H](COP(=O)([O-])OP(=O)([O-])OC[C@H]3O[C@@H](N4C=NC5=C4N=CN=C5N)[C@H](O)[C@@H]3O)[C@@H](O)[C@H]2O)C=CC1
- vanillylmandelic acid (MNXM1371258; chebi:20106), C9H10O5, charge 0, SMILES COC1=C(O)C=CC(C(O)C(=O)O)=C1
- H(+) (MNXM1; mnx:PROTON), H, charge 1, SMILES [H+]
- 3-methoxy-4-hydroxyphenylglycolaldehyde (MNXM730543; metacycM:CPD-11876), C9H10O4, charge 0, SMILES COC1=C(O)C=CC([C@@H](O)C=O)=C1
- NAD(+) (MNXM8; chebi:57540), C21H26N7O14P2, charge -1, SMILES NC(=O)C1=CC=C[N+]([C@@H]2O[C@H](COP(=O)([O-])OP(=O)([O-])OC[C@H]3O[C@@H](N4C=NC5=C4N=CN=C5N)[C@H](O)[C@@H]3O)[C@@H](O)[C@H]2O)=C1
- H2O (WATER; mnx:WATER), H2O, charge 0, SMILES [H]O[H]
EC numbers: 1.2.1.5 (aldehyde dehydrogenase [NAD(P)(+)])

The same reaction in each source database:
- BiGG 3MOX4HOXPGALDOX (3-Methoxy-4-hydroxyphenylglycolaldehyde:NAD+ oxidoreductase): 2 H+ + Nicotinamide adenine dinucleotide - reduced + 3-Methoxy-4-hydroxymandelate = H2O H2O + Nicotinamide adenine dinucleotide + 3-Methoxy-4-hydroxyphenylglycolaldehyde
- BiGG r0756 (3-Methoxy-4-hydroxyphenylglycolaldehyde:NAD+ oxidoreductase Tyrosine metabolism): 2 H+ + Nicotinamide adenine dinucleotide - reduced + 3-Methoxy-4-hydroxymandelate = H2O H2O + Nicotinamide adenine dinucleotide + 3-Methoxy-4-hydroxyphenylglycolaldehyde
- KEGG R04891 (3-methoxy-4-hydroxyphenylglycolaldehyde:NAD+ oxidoreductase): 3-Methoxy-4-hydroxyphenylglycolaldehyde + NAD+ + H2O <=> 3-Methoxy-4-hydroxymandelate + NADH + H+
